Candidate Homo sapiens genes, from OCR of the figure and alias matching: G6PD, SLC5A8, MEF2C, SIRT1, NAMPT

Caption: The effect of mannose and pyruvate on cancer cell proliferation. (A) Exogenous mannose generates mannose-6-phosphate under the catalysis of hexokinase. High levels of mannose-6-phosphate significantly inhibit aerobic glycolysis and pentose phosphate pathway (PPP) by inhibiting the activities of hexokinase, PGI and G6PD, which affects lactate production and TCA cycle, resulting in cell growth arrest and chemotherapeutic sensitivity. (B) Pyruvate represses histone gene expression by inducing the expression of NAD+ biosynthesis enzyme, nicotinamide phosphoribosyltransferase (NAMPT) via myocyte enhancer factor 2C (MEF2C), which then increases NAD+ levels and activates the histone deacetylase activity of SIRT1. Downregulated histone gene expression leads to cell cycle arrest and tumor cell growth defects. HKs, hexokinases; G-6-P, glucose-6-phosphate; M-6-P, Mannose-6-phosphate; PMI, Mannose-6-phosphate isomerase; PGI, phosphoglucose isomerase; F-6-P, fructose-6-phosphate; LDH, lactate dehydrogenase; SLC5A8, Sodium-coupled monocarboxylate transporter 1; MCT1, Monocarboxylate transporter 1; MCT4, Monocarboxylate transporter 4; MEF2C, myocyte enhancer factor 2C; NAMPT, nicotinamide phosphoribosyltransferase; SIRT1, Silent mating type information regulation 2 homolog-1; NPAT, Nuclear protein of the ataxia telangiectasia mutated locus.
Paper: Interplay Between Glucose Metabolism and Chromatin Modifications in Cancer. Rui Ma, et al. Front Cell Dev Biol. 2021;9:654337. PMC8110832, F3
Pathway figure: Interplay Between Glucose Metabolism and Chromatin Modifications in Cancer
